MNXR117100: Ste24 endopeptidase

Reaction: a farnesylated protein that ends with a CaaX sequence + H2O = a tripeptide + a [protein] C-terminal S-farnesyl-L-cysteine
Mass and charge balanced.
EC numbers: 3.4.24.84 (Ste24 endopeptidase); 3.4.26.a

The same reaction in each source database:
- MetaCyc RXN-11698: a farnesylated protein that ends with a CaaX sequence + H2O => a [protein] C-terminal S-farnesyl-L-cysteine + a tripeptide
